Reaction: 2 reduced [NADPH--hemoprotein reductase] (MNXM1090405) + L-pentahomomethionine (MNXM730735) + 2 O2 (MNXM735438) = 2 oxidized [NADPH--hemoprotein reductase] (MNXM1090406) + CO2 (MNXM13) + (E)-8-(methylsulfanyl)octanal oxime (MNXM3521) + 3 H2O (WATER)
Not balanced or not checked.
Compounds:
- reduced [NADPH--hemoprotein reductase] (MNXM1090405; rheaG:11964)
- L-pentahomomethionine (MNXM730735; chebi:134635), C10H21NO2S, charge 0, SMILES CSCCCCCCC[C@H]([NH3+])C(=O)[O-]
- O2 (MNXM735438; chebi:15379), O2, charge 0, SMILES O=O
- oxidized [NADPH--hemoprotein reductase] (MNXM1090406; rheaG:11965)
- CO2 (MNXM13; chebi:16526), CO2, charge 0, SMILES O=C=O
- (E)-8-(methylsulfanyl)octanal oxime (MNXM3521; chebi:134684), C9H19NOS, charge 0, SMILES CSCCCCCCC/C=N/O
- H2O (WATER; mnx:WATER), H2O, charge 0, SMILES [H]O[H]

The same reaction in each source database:
- Rhea: L-pentahomomethionine + 2 reduced [NADPH--hemoprotein reductase] + 2 O2 = (E)-8-(methylsulfanyl)octanal oxime + 2 oxidized [NADPH--hemoprotein reductase] + CO2 + 3 H2O + 2 H(+)

Names: homomethionine N-monooxygenase
EC numbers: 1.14.14.42 (homomethionine N-monooxygenase)
Source identifiers: Rhea 33291
MetaNetX MNXR166857
